HYAL2 (HGNC:5321)
GO-CAM causal activity model. Organism: Homo sapiens.

Activities:
1. hyalurononglucosaminidase activity, enabled by HYAL2 [PMID 15090545]
   occurs in: membrane raft [PMID 15090545]
   part of: hyaluronan catabolic process [PMID 15090545]

Gene products: HYAL2